Reaction: 5beta-Androstane-3beta-ol-17-one + NADP(+) = 5beta-androstane-3,17-dione + NADPH
Not balanced or not checked.
Compounds:
- 5beta-Androstane-3beta-ol-17-one (MNXM164358; sabiorkM:24919)
- NADP(+) (MNXM5; chebi:58349), C21H25N7O17P3, charge -3, SMILES NC(=O)C1=CC=C[N+]([C@@H]2O[C@H](COP(=O)([O-])OP(=O)([O-])OC[C@H]3O[C@@H](N4C=NC5=C4N=CN=C5N)[C@H](OP(=O)([O-])[O-])[C@@H]3O)[C@@H](O)[C@H]2O)=C1
- 5beta-androstane-3,17-dione (MNXM727351; chebi:16985), C19H28O2, charge 0, SMILES C[C@]12CCC(=O)C[C@H]1CC[C@@H]1[C@@H]2CC[C@]2(C)C(=O)CC[C@@H]12
- NADPH (MNXM738702; chebi:57783), C21H26N7O17P3, charge -4, SMILES NC(=O)C1=CN([C@@H]2O[C@H](COP(=O)([O-])OP(=O)([O-])OC[C@H]3O[C@@H](N4C=NC5=C4N=CN=C5N)[C@H](OP(=O)([O-])[O-])[C@@H]3O)[C@@H](O)[C@H]2O)C=CC1

The same reaction in each source database:
- SABIO-RK: H+ + NADPH + 5beta-Androstane-3,17-dione = NADP+ + 5beta-Androstane-3beta-ol-17-one

Names: carbonyl reductase (NADPH)
EC numbers: 1.1.1.184 (carbonyl reductase (NADPH))
Source identifiers: SABIO-RK 11638
MetaNetX MNXR130669
